Source: MetaCyc pathway diagram

Processes:
1. 2 a malonyl-[acp] + 2 H+ => acyl-carrier protein + 2 CO2 + an acetoacetyl-[acp]
   catalysed by: β-ketoacyl-ACP synthase [mitochondrial matrix] (inhibited by cerulenin [mitochondrial matrix])
2. coenzyme A + ATP + malonate => diphosphate + malonyl-CoA + AMP
   catalysed by: malonate-CoA synthetase
3. malonyl-CoA + acyl-carrier protein => coenzyme A + a malonyl-[acp]
   catalysed by: MCT [membrane]; FabD (inhibited by acetyl-CoA, iodoacetamide, coenzyme A, a malonyl-[acp], N-ethylmaleimide, p-chloromercuribenzoate); fatty acid synthase; fatty acid synthase, β subunit; [acyl-carrier protein] S-malonyltransferase; YOR221C; malonyl-CoA:ACP transacylase; FabD
4. acyl-carrier protein + ATP + malonate => a malonyl-[acp] + AMP + diphosphate
   catalysed by: malonyl-ACP synthetase

This is the pathway fatty acid biosynthesis initiation (plant mitochondria)

Identifier: PWY-6799
